Enzyme: geranyl diphosphate diphosphatase
EC 3.1.7.11
Class: Hydrolases > Acting on ester bonds > Diphosphoric-monoester hydrolases
Systematic name: geranyl-diphosphate diphosphohydrolase
Also called: geraniol synthase; geranyl pyrophosphate pyrophosphatase; GES; CtGES

## Reaction
* geranyl diphosphate + H2O = geraniol + diphosphate

## Reactions in KEGG
* Geranyl diphosphate + H2O <=> Geraniol + Diphosphate (R08396)

## Substrates
* geranyl diphosphate; H2O

## Products
* geraniol; diphosphate

## Pathways
* Monoterpenoid biosynthesis (map00902)
* Metabolic pathways (map01100)
* Biosynthesis of secondary metabolites (map01110)

## Comment
* Isolated from Ocimum basilicum (basil) and Cinnamomum tenuipile (camphor tree). Requires Mg2+ or Mn2+. Geraniol is labelled when formed in the presence of [18O]H2O. Thus mechanism involves a geranyl cation [1]. Neryl diphosphate is hydrolysed more slowly. May be the same as EC 3.1.7.3 monoterpenyl-diphosphatase.

## Orthologs
* geranyl diphosphate diphosphatase (GES, K20979)

## History
* EC 3.1.7.11 created 2012

## References
* Iijima Y et al. Characterization of geraniol synthase from the peltate glands of sweet basil. Plant Physiol 134:370-9 (2004) PMID:14657409
* Yang T et al. A geraniol-synthase gene from Cinnamomum tenuipilum. Phytochemistry 66:285-93 (2005) PMID:15680985
